apelin-13 peptide
Rattus norvegicus, Comparative Toxicogenomics Database, MeSH C495199

Apelin-13 peptide results in increased expression of protein:
- mt-Co1, Hspd1, Timm23 (PMID 19793954)

Apelin-13 peptide results in increased activity of protein:
- Cs (PMID 19793954)

Apelin-13 peptide results in increased expression of mRNA:
- Ppargc1b (PMID 19793954)

Effects on cell and tissue processes:
- apelin-13 peptide results in increased 3-hydroxyacyl-CoA dehydrogenase activity, in Muscle, Skeletal (PMID 19793954)
- apelin-13 peptide results in increased cytochrome-c oxidase activity, in Muscle, Skeletal (PMID 19793954)
